EC 3.5.3.22: proclavaminate amidinohydrolase

Reaction catalysed:
- amidinoproclavaminate + H2O = proclavaminate + urea
Other names: PAH; proclavaminate amidino hydrolase; proclavaminic acid amidino hydrolase
Comments:
- Forms part of the pathway for the biosythesis of the beta-lactamase inhibitor clavulanate in Streptomyces clavuligerus.
- It carries out an intermediary reaction between the first reaction of EC 1.14.11.21, and the second and third reactions of that enzyme.
Class: Hydrolases (EC 3.-.-.-) > Acting on carbon-nitrogen bonds, other than peptide bonds (EC 3.5.-.-) > In linear amidines (EC 3.5.3.-)
Rhea reactions: amidinoproclavaminate + H2O = proclavaminate + urea (RHEA:17001)
Cofactors recorded on its proteins: Mn(2+) (1)
Pathways recorded on its proteins:
- Antibiotic biosynthesis; clavulanate biosynthesis; clavulanate from D-glyceraldehyde 3-phosphate and L-arginine (1)

Swiss-Prot proteins (1 in 1 organisms):
- Streptomyces clavuligerus: pah (P0DJQ3)
